RPS2P36 (Homo sapiens): relations recorded in Comparative Toxicogenomics Database

RPS2P36 is affected by S-(1,2-dichlorovinyl)-L-cysteine [PMID 35811015]; lipopolysaccharide [PMID 35811015].